3-Oxo-5alpha-steroid (cpd01883) in ModelSEED biochemistry

formula C19H30O, charge 0, mass 274.0; SMILES CC12CCCC1C1CC[C@H]3CC(=O)CCC3(C)C1CC2; InChIKey VMNRNUNYBVFVQI-RLWQEURSSA-N

KEGG C02940

Consumed in:
- 3-Oxo-5alpha-steroid + A <=> 3-Oxo-delta4-steroid + AH2 (rxn06204, EC 1.3.99.5)
- 3-Oxo-5alpha-steroid + A <=> 3-Oxo-delta1-steroid + AH2 (rxn15424, EC 1.3.99.4)